One subsystem of Nogales2020 - Genome-scale metabolic network of Pseudomonas putida (iJN1462) (BioModels BIOMD0000001093), a genome-scale metabolic model of Pseudomonas putida: 3 reactions and 3 genes.
The model assigns no subsystems; reactions are grouped by the KEGG pathway of their KEGG reaction, so a group may be only a fragment of its pathway.

1. Altronate hydrolase, EC 4.2.1.7
   D-Altronate → 2-Dehydro-3-deoxy-D-gluconate + H2O  (cytosol)
   Genes: PP_2834

2. UTP-glucose-1-phosphate uridylyltransferase (irreversible), EC 2.7.7.9, 2.7.7.64
   D-Glucose 1-phosphate + H+ + UTP → Diphosphate + UDPglucose  (cytosol)
   Genes: galU

3. Ribulose 5-phosphate 3-epimerase, EC 5.1.3.1
   D-Ribulose 5-phosphate ⇌ D-Xylulose 5-phosphate  (cytosol)
   Genes: rpe

Genes: PP_2834, galU, rpe

Subsystem: Pentose and glucuronate interconversions